Curated chemical-gene interactions, Comparative Toxicogenomics Database
Organism: Homo sapiens

The compound results in increased expression of mRNA:
- IL1RN (PMID 9491209)

The compound results in increased secretion of protein:
- IL1RN (PMID 9491209)

Interactions in context:
- the compound inhibits the reaction [IL1A protein results in increased abundance of Dinoprostone] (PMID 15167967)
- the compound inhibits the reaction [IL1B protein results in increased expression of IL1B mRNA] (PMID 9491209, 9491209)

Effects on cell and tissue processes:
- the compound inhibits the reaction [IL1A protein results in increased prostaglandin biosynthetic process], in Synovial Membrane, Cells, Cultured (PMID 15167967)

Compound: mofezolac (MeSH C054999)
